EC 4.1.1.123: phenyl-phosphate phosphatase/carboxylase

Other names: phenyl phosphate carboxylase
Class: Lyases (EC 4.-.-.-) > Carbon-carbon lyases (EC 4.1.-.-) > Carboxy-lyases (EC 4.1.1.-)
Reaction catalysed:
- 4-hydroxybenzoate + phosphate + H(+) = phenyl phosphate + CO2 + H2O
Rhea reactions: 4-hydroxybenzoate + phosphate + H(+) = phenyl phosphate + CO2 + H2O (RHEA:74015)
Comments:
- The enzyme, characterized from the bacterium Thauera aromatica, participates in an anaerobic phenol degradation pathway.
- It catalyzes the para dephosphorylation and carboxylation of phenylphosphate to 4-hydroxybenzoate.
- The enzyme from Thauera aromatica consists of four different subunits and requires K(+) and a divalent metal cation (Mg(2+) or Mn(2+)) for activity.
- It is strongly inhibited by oxygen.
